Targets of DAL81
Saccharomyces cerevisiae S288C, Saccharomyces Genome Database

Regulator gene: YIR023W, Dal81p

Targets (19):
- YNCB0013W (tQ(UUG)B), tRNA-Gln: microarray RNA expression level
- RCR1 (YBR005W), Rcr1p: microarray RNA expression level
- HSP30 (YCR021C), Hsp30p: microarray RNA expression level
- TAH1 (YCR060W), Tah1p: microarray RNA expression level
- UGA1 (YGR019W), 4-aminobutyrate transaminase: chromatin immunoprecipitation-chip
- TPO2 (YGR138C), spermine transporter: microarray RNA expression level
- CUP1-1 (YHR053C), metallothionein CUP1-1: microarray RNA expression level
- CUP1-2 (YHR055C), metallothionein CUP1-2: microarray RNA expression level
- TAO3 (YIL129C), Tao3p: microarray RNA expression level
- YLR162W, uncharacterized protein: microarray RNA expression level
- RRT15 (YLR162W-A), Rrt15p: microarray RNA expression level
- NCW2 (YLR194C), Ncw2p: microarray RNA expression level
- YMR316C-A, uncharacterized protein: microarray RNA expression level
- DIA1 (YMR316W), Dia1p: microarray RNA expression level
- YOL014W, uncharacterized protein: microarray RNA expression level
- CMK2 (YOL016C), calmodulin-dependent protein kinase CMK2: microarray RNA expression level
- RCN2 (YOR220W), Rcn2p: microarray RNA expression level
- YOR385W, uncharacterized protein: microarray RNA expression level
- CIP1 (YPL014W), Cip1p: microarray RNA expression level
